# Notch4
Organism: Mus musculus
Protein name: Neurogenic locus notch homolog protein 4

Receptors in cell-cell communication lists:
- Dll4 (Delta-like protein 4): listed by Baccin 2020, OmniPath ligrecextra; most lists have ligand and receptor the other way round; membrane ligand; curators' verdict: not expressed; PMID 16219802, 12814948
- Jag1 (Protein jagged-1): listed by Baccin 2020, OmniPath ligrecextra; most lists have ligand and receptor the other way round; membrane ligand; curators' verdict: not expressed